# PI3K/AKT
Organism: Homo sapiens
SIGNOR pathway: SIGNOR-PI3K/AKTView

Causal relations, from stimulus to outcome:
1. EGF (Pro-epidermal growth factor) up-regulates the activity of EGFR by binding.
  Evidence (PMID 12297050; Homo sapiens): Epidermal growth factor (egf) regulates cell proliferation and differentiation by binding to the egf receptor (egfr) extracellular region, comprising domains i-iv, with the resultant dimerization of the receptor tyrosine kinase.
2. EGF up-regulates EGFR by binding.
  Evidence (PMID 12648462; Homo sapiens): The mammalian ligands that bind the egf receptor (egfr [her1, erb-b1]) include egf, transforming growth factor- (tgf), heparin-binding egf-like growth factor (hb-egf), amphiregulin (ar), betacellulin (btc), epiregulin (epr), and epigen
3. EGFR (Epidermal growth factor receptor) up-regulates the activity of EGFR by phosphorylation at Tyr1092 (TFLPVPEyINQSVPK), Tyr1069 (EDSFLQRySSDPTGA), Tyr1016 (DVVDADEyLIPQQGF), Tyr1110 (GSVQNPVyHNQPLNP), Tyr1172 (ISLDNPDyQQDFFPK), Tyr1197 (STAENAEyLRVAPQS), Tyr869 (LGAEEKEyHAEGGKV).
  Evidence (PMID 16122376; Mus musculus, 32D cell; Dimerization mediated by a beta hairpin, which protudes from the S1 domains of each ligand bound monomer): EGFR possesses three major and two minor tyrosine autophosphorylation sites located at Y1068, Y1148, Y1173, and at Y992 and Y1086 respectively. In addition, EGFR Y1114 is preceded by glutamic acid (Figure 1), which should be preferred by the EGFR kinase as indicated in previous work
  Evidence (PMID 10653583; Homo sapiens, HeLa cell; Dimerization mediated by a beta hairpin, which protudes from the S1 domains of each ligand bound monomer): After binding of epidermal growth factor (EGF), the EGF receptor (EGFR) becomes autophosphorylated via tyrosine.
  Evidence (PMID 10635327; Homo sapiens): Initially, an autophosphorylation reaction creates docking sites for several signaling proteins, including a Cbl binding site at tyrosine 1045 of EGFR.
4. EGFR up-regulates the activity of GRB2 by binding.
  Evidence (PMID 24697349; Homo sapiens): Adaptor protein Grb2 binds phosphotyrosines in the epidermal growth factor (EGF) receptor (EGFR) and thereby links receptor activation to intracellular signaling cascades.
  Evidence (PMID 16729043; in vitro, HeLa cell): We determined interaction partners to all cytosolic tyrosine residues of the four members of the ErbB-receptor family in an unbiased fashion by quantitative proteomics using pull-down experiments with pairs of phosphorylated and nonphosphorylated synthetic peptides. Each receptor had characteristic preferences for interacting proteins and most interaction partners had multiple binding sites on each receptor. EGFR and ErbB4 had several docking sites for Grb2, while ErbB3 was characterized by six binding sites for PI3K.
  Evidence (PMID 7518560; Mus musculus, NIH-3T3 cell): Erbb1 recruites grb2 through sh2 domain;from these studies, we concluded that grb2 binds directly to the egfr at y-1068, to a lesser extent at y-1086, and indirectly at y-1173. Egfr has six binding sites for the adapter protein grb2, and erbb4 has five, each with different binding strength several tyrosine-based motifs recruit a number of signal transducers to the phosphorylated form of erbb1 such as the adaptor proteins growth-factor-receptor bound-2 (grb2) and src-homology-2-containing (shc).
5. EGFR up-regulates PI3K (complex) by binding.
  Evidence (PMID 14967450; Homo sapiens): The egf-r coimmunoprecipitated with p85 alpha
  Evidence (PMID 26918608; Homo sapiens, MCF-7 cell, breast cancer cell): P85alpha promotes nucleolin transcription and subsequently enhances EGFR mRNA stability and EGF-induced malignant cellular transformation.
6. EGFR up-regulates GAB1 by phosphorylation at Tyr406 (DASSQDCyDIPRAFP), Tyr659 (VADERVDyVVVDQQK), Tyr447 (SEELDENyVPMNPNS), Tyr285 (TEADGELyVFNTPSG), Tyr627 (KGDKQVEyLDLDLDS).
  Evidence (PMID 9890893; Homo sapiens, glioblastoma cell, A-431 cell): Gab-1 is a multisubstrate docking protein downstream in the signaling pathways of different receptor tyrosine kinases, including the epidermal growth factor receptor (egfr)the entire protein was phosphorylated by regfr at eight tyrosine residues (y285, y373, y406, y447, y472, y619, y657, and y689).
7. EGFR up-regulates the activity of GAB1 by phosphorylation at Tyr589 (SHDSEENyVPMNPNL), Tyr307 (MRHVSISyDIPPTPG), Tyr373 (ASDTDSSyCIPTAGM), Tyr472 (EPIQEANyVPMTPGT).
  Evidence (PMID 9890893; Homo sapiens, glioblastoma cell, A-431 cell): Gab-1 is a multisubstrate docking protein downstream in the signaling pathways of different receptor tyrosine kinases, including the epidermal growth factor receptor (egfr)the entire protein was phosphorylated by regfr at eight tyrosine residues (y285, y373, y406, y447, y472, y619, y657, and y689).
  Evidence (PMID 10734310; in vitro): Gab1 is also phosphorylated in response to epidermal growth factor (egf) but is unable to induce tubule formation. nine tyrosines are phosphorylated by both receptors. Three of them (y307, y373, y407) bind phospholipase c-gamma (plc-gamma).
8. EGFR acts, with unknown effect, on GRB2 by phosphorylation at Tyr209 (TGMFPRNyVTPVNRN).
  Evidence (PMID 11726515; Homo sapiens, A-431 cell): Phosphorylation of grb2 by bcr/abl or egf receptor reduced its sh3-dependent binding to sos in vivo, but not its sh2-dependent binding to bcr/abl. Tyr209 within the c-terminal sh3 domain of grb2 was identified as one of the tyrosine phosphorylation sites
9. GRB2 (Growth factor receptor-bound protein 2) up-regulates GAB1 by binding.
  Evidence (PMID 12766170; Homo sapiens; Grb2-associated binding (Gab) scaffolding/adapter proteins are a family of three members including mammalian Gab1, Gab2, and Gab3 that are highly conserved.): The gab1 docking protein forms a platform for the assembly of a multiprotein signaling complex downstream from receptor tyrosine kinases. In general, recruitment of gab1 occurs indirectly, via the adapter protein grb2
10. GRB2 up-regulates the activity of SOS1 by relocalization.
  Evidence (PMID 10570290; Homo sapiens, U-937 cell; GRB2 associated guanine nucleotide exchange factor Sos activates Ras through the exchange of GDP for GTP): Grb2 binds and activates sos, which then activates ras, and this activates p110 independently of p85.
  Evidence (PMID 8479541; Homo sapiens; GRB2 associated guanine nucleotide exchange factor Sos activates Ras through the exchange of GDP for GTP): Furthermore, our results indicate that the interaction domains of sos1 and grb2 have evolved so as to bind ligands not with maximal strength but with specificities and affinities that maintain cooperativity. Grb2 binds and activates sos, which then activates ras, and this activates p110 independently of p85.
  Evidence (PMID 23452850; Mus musculus, embryonic cell line; GRB2 associated guanine nucleotide exchange factor Sos activates Ras through the exchange of GDP for GTP): Interaction domains of sos1/grb2 are finely tuned for cooperative control of embryonic stem cell fate.
11. GAB1 (GRB2-associated-binding protein 1) up-regulates PI3K (complex) by binding.
  Evidence (PMID 11043767; Homo sapiens): We have shown that gab1 colocalizes pi3k with sh2 domain-containing inositol phosphatase (ship) and shp2, two enzymes that regulate pi3k-dependent signaling. The src homology 2 (sh2) domain of the phosphatidylinositol 3-kinase (pi3k) regulatory subunit binds gab1 in a phosphorylation-independent manner. Moreover, the regulatory subunit of pi3k can mediate the association of gab1 and receptor protein-tyrosine kinases including the insulin, egf, and ngf receptors, all of which phosphorylate gab1.
12. PI3K (complex: PIK3R1, PIK3CA) up-regulates the quantity of PIP3 (small molecule) by chemical modification.
  Evidence (PMID 24647478; Homo sapiens): Stimulation of tyrosine kinase receptors initiates a signaling cascade that activates pi3k. Activated pi3k uses pip2 to generate pip3, 24647478
  Evidence (PMID 12040186; Homo sapiens): The activated PI3K converts the plasma membrane lipid phosphatidylinositol-4,5-bisphosphate [PI(4,5)P2] to phosphatidylinositol-3,4,5-trisphosphate [PI(3,4,5)P3].
13. PI3K (complex) up-regulates the quantity of PIP3 (small molecule).
  Evidence (PMID 21798082; Homo sapiens): Phosphorylated irs then acts as docking site to recruit and activate phosphatidylinositol-3-kinase (pi3k) which phosphorylates membrane phospholipids, generating phosphoinositide-3,4,5-triphosphate (pip3) from phosphoinositide-4,5-biphosphate. (pip2).
14. PI3K (complex) up-regulates the activity of AKT (protein family) (indirect).
  Evidence (PMID 19573809; Homo sapiens, breast cancer cell): However, here we show through phosphoprotein profiling and functional genomic studies that many PIK3CA mutant cancer cell lines and human breast tumors exhibit only minimal AKT activation and a diminished reliance on AKT for anchorage-independent growth
  Evidence (PMID 12167717; Homo sapiens): PKB induction requires phosphorylation of two critical residues, threonine 308 in the activation loop and serine 473 near the carboxyl terminus. Membrane localization of PKB was found to be a primary determinant of serine 473 phosphorylation. PI3K activity was equally important for promoting phosphorylation of serine 473,
15. PI3K (complex) up-regulates the activity of AKT (protein family) by phosphorylation.
  Evidence (PMID 15526160; Homo sapiens): C-Kit promotes survival via PI3-kinase-dependent activation of Akt and phosphorylation of Bad, a pro-apoptotic molecule, at S136 in vivo.
16. PIP3 (small molecule) up-regulates the activity of AKT (protein family) by relocalization.
  Evidence (PMID 23633519; Homo sapiens, prostate gland cancer cell): Akt is a serine-threonine protein kinase that plays important roles in cell growth, proliferation and apoptosis. It is activated after binding to phosphatidylinositol phosphates pips) with phosphate groups at positions 3,4 and 3,4,5 on the inositol ring.
  Evidence (PMID 23119004; Homo sapiens): Binding of IGF to IGF-1R activates PI3K to generate PIP3 which in turn recruits and activates proteins that contain a pleckstrin homology ph) domain, including AKT and PDK1.
17. PIP3 (small molecule) up-regulates AKT (protein family) by relocalization.
  Evidence (PMID 8645147; Rattus norvegicus): Activated hyperphosphorylated Akt-1 bound to Ptd Ins(3,4,5)P3 -containing vesicles in a similar manner to the inactive dephosphorylated enzyme
18. PIP3 (small molecule) up-regulates the activity of PDPK1 by chemical activation.
  Evidence (PMID 9094314; in vitro): We tested the kinase in the presence of several inositol phospholipids and found that only low micromolar concentrations of the D enantiomers of either phosphatidylinositol 3,4,5-triphosphate (PtdIns(3,4,5)P3) or PtdIns(3,4)P2 were effective in potently activating the kinase, which has been named PtdIns(3,4,5)P3-dependent protein kinase-1 (PDK1)
  Evidence (PMID 19951971; Homo sapiens): PIP3 recruits PDK1 and AKT to the plasma membrane, where PDK1 phosphorylates AKT on Thr308 in the activation loop of the kinase domain.
19. PIP3 (small molecule) up-regulates the activity of PDPK1 by relocalization.
  Evidence (PMID 21798082; Homo sapiens): Pip3 acts in turn as a docking site for two kinases, phosphoinositide-dependent kinase 1 (PDK1) and AKT, and the subsequent phosphorylation of AKT at serine 308 by PDK1, leading to AKT activation.
  Evidence (PMID 9637919; Chlorocebus aethiops): In response to PDGF, binding of ptdlns (3,4,5)p3 and/or ptdlns(3,4)p2 to the PH domain of PDK-1 causes its translocation to the plasma membrane where it co-localises with PKB, significantly contributing to the scale of PKB activation.
20. PIP3 (small molecule) up-regulates the activity of mTORC2 (complex) by chemical activation.
  Evidence (PMID 26293922; Homo sapiens): PtdIns(3,4,5)P3, but not other PtdInsPn species, interacts with SIN1-PH to release its inhibition on the mTOR kinase domain, thereby triggering mTORC2 activation
21. SOS1 (Son of sevenless homolog 1) up-regulates the activity of HRAS as a guanine nucleotide exchange factor.
  Evidence (PMID 23132018; Homo sapiens): The enhancement of H-Ras GTP levels induced by oncogenic K-Ras was abrogated when the expression of endogenous Sos was suppressed, implicating Sos as an essential intermediate in the cross talk between oncogenic K-Ras and WT H-Ras.
22. AKT (protein family: AKT1, AKT2, AKT3) down-regulates the activity of GSK3B by phosphorylation at Ser9 (SGRPRTTsFAESCKP).
  Evidence (PMID 16293724; Homo sapiens, HEK-293T cell): Free Gbg subunits liberated upon Gas activation,directly stimulate the activity of PI3K and Akt, leading to phosphorylation and inactivation of GSK-3b. Ultimately, these processes result in the stabilization and nuclear translocation of b-catenin, thereby stimulating LEF and b-catenin–dependent gene expression and the aberrant growth of colon cancer cells.
  Evidence (PMID 23552696; Homo sapiens): Active AKT, a common mediator of cell survival signals induced by radiation through multiple intracellular signaling pathways,11, 12 suppresses apoptosis. AKT positively regulates cyclin D1 expression through inactivation of glycogen synthase kinase 3_ (GSK3_). The AKT-mediated phosphorylation of glycogen synthase kinase 3_ on serine9 decreases its kinase activity for Thr286 of cyclin D1, which inhibits the nuclear export and the cytoplasmic proteasomal degradation of cyclin D1
  Evidence (PMID 9373175; Homo sapiens, HEK-293 cell): Evidence that the inhibition of glycogen synthase kinase-3_ by IGF-1 is mediated by PDK1/PKB-induced phosphorylation of Ser-9
23. AKT (protein family) down-regulates FOXO (protein family) by phosphorylation at Thr32 (QSRPRSCtWPLPRPE), Ser262 (TFRPRSSsNASSVST), Ser256 (SPRRRAAsMDNNSKF), Thr24 (LPRPRSCtWPLPRPE), Ser319 (TFRPRTSsNASTISG), Ser197 (APRRRAAsMDSSSKL).
  Evidence (PMID 16272144; Homo sapiens): Foxo4 transcription factor, also referred to afx, contains three putative phosphorylation motif sites for protein kinase b (pkb), thr32, ser197, and ser262, and it is proposed that phosphorylated foxo4 stays in the cytosol and is imported to the nucleus through dephosphorylation to induce target gene expression
  Evidence (PMID 18394876; Homo sapiens): The phosphorylation of the two remaining akt-dependent sites inhibits foxo6 transcriptional activity
  Evidence (PMID 10377430; in vitro, CV-1 cell): Here we show that the activation of phosphatidylinositol 3 (PI3) kinase by extracellular growth factors induces phosphorylation, nuclear export, and transcriptional inactivation of FKHR1, a member of the FKHR subclass of the forkhead family of transcription factors. Protein kinase B (PKB)/Akt, a key mediator of PI3 kinase signal transduction, phosphorylated recombinant FKHR1 in vitro at threonine-24 and serine-253. Mutants FKHR1(T24A), FKHR1(S253A), and FKHR1(T24A/S253A) were resistant to both PKB/Akt-mediated phosphorylation and PI3 kinase-stimulated nuclear export.
  Evidence (PMID 21620960; Homo sapiens): Akt phosphorylates members of the foxo factors (forkhead family of transcription factors), leading to binding of 14-3-3 proteins and cytoplasmic localisation. In particular, akt phosphorylates foxo1 on thr24, ser256 and ser319. Foxo 3alfa and foxo4 are phosphorylated on equivalent sites. In addition, phosphorylation of afx by protein kinase b inhibits its transcriptional activity.
  Evidence (PMID 11237865; Homo sapiens): The transcription factor, forkhead in rhabdomyosarcoma (fkhr), is phosphorylated at three amino acid residues (thr-24, ser-256 and ser-319) by protein kinase b (pkb)alpha.Fkhr (forkhead in rhabdomyosarcoma), afx (all1 fused gene from chromosome x) and fkhrl1 (fkhr-like 1) are phosphorylated directly by pkb in cells, preventing them from stimulating gene transcription and leading to their exit from the nucleus
  Evidence (PMID 21798082; Homo sapiens): Akt inactivates protein degradation by phosphorylating and thus repressing the transcription factors of the foxo family, and stimulates protein synthesis via the mammalian target of rapamycin (mtor) and glycogen synthase kinase 3b (gsk3b).
24. AKT (protein family) down-regulates the activity of FOXO (protein family) by phosphorylation at Ser197 (APRRRAAsMDSSSKL), Thr32 (QSRPRSCtWPLQRPE), Ser253 (APRRRAVsMDNSNKY), Ser315 (DFRSRTNsNASTVSG), Ser262 (TFRPRSSsNASSVST).
  Evidence (PMID 10217147; Mus musculus, NIH-3T3-A14 cell): Here we show that protein kinase B phosphorylates AFX, a human orthologue of daf -16 (refs 5, 6, 9), both in vitro and in vivo.
  Evidence (PMID 19188143; Homo sapiens, breast cancer cell, prostate gland cancer cell, leukemia cell, glioblastoma cell): Akt-dependent phosphorylation of foxo3a (thr32, ser253, and ser315 for human foxo3) enhances foxo3a/14-3-3 Interaction and promotes foxo3a nuclear export to the cytoplasm, resulting in the repression of foxo3a transcriptional function
  Evidence (PMID 19188143; Homo sapiens, breast cancer cell, prostate gland cancer cell, leukemia cell, glioblastoma cell): Akt-dependent phosphorylation of foxo3a (thr32, ser253, and ser315 for human foxo3) enhances foxo3a/14?3?3 Interaction and promotes foxo3a nuclear export to the cytoplasm, resulting in the repression of foxo3a transcriptional function
  Evidence (PMID 18423396; Mus musculus, MEF cell): Akt1/PKBalpha was found to be the major regulator of phosphorylation and nuclear export of FoxO1, whose presence in the nucleus strongly attenuates adipocyte differentiation
25. AKT (protein family) down-regulates BRAF by phosphorylation at Ser428 (GPQRERKsSSSSEDR), Thr440 (EDRNRMKtLGRRDSS), Ser364 (FGQRDRSsSAPNVHI).
  Evidence (PMID 10869359; Homo sapiens): We show that phosphorylation of b-raf by akt occurs at multiple residues within its amino terminal regulatory domain, at both the conserved and unique phosphorylation sites. Akt phosphorylated b-raf on s364 and s428 to inactivate its kinase activity b-raf contains three akt consensus sites, table i. One site, ser364 is conserved with c-raf;however, two sites, ser428 and thr439, are unique to b-raf
26. AKT (protein family) destabilizes FOXO (protein family) by phosphorylation at Ser253 (APRRRAVsMDNSNKY), Thr32 (QSRPRSCtWPLQRPE), Ser315 (DFRSRTNsNASTVSG).
  Evidence (PMID 19951971; Homo sapiens): AKT phosphorylates FOXO3a at three conserved sites (Thr32, Ser253 and Ser315), therefore creating binding sites for the 14-3-3 chaperone proteins and leading to the active export of FOXO3a to the cytoplasm where it is targeted for proteasomal degradation.
  Evidence (PMID 21440011; Homo sapiens): Phosphorylation of FoxOs by Akt inhibits transcriptional functions of FoxOs and contributes to cell survival, growth and proliferation.The PI3K/Akt signaling regulates cell proliferation and survival in part by phosphorylating FoxOs to promote their interaction with 14-3-3 protein that results in nuclear exclusion and eventual ubiquitin proteasome pathway (UPP)-dependent degradation of FoxOs
27. AKT (protein family) up-regulates the activity of mTORC1 (complex) by phosphorylation.
  Evidence (PMID 19593385; Mus musculus, 3T3-L1 cell): In examining the requirements for different Akt-mediated phosphorylation sites on TSC2, we find that only TSC2 mutants lacking all five previously identified Akt sites fully block insulin-stimulated mTORC1 signaling in reconstituted Tsc2 null cells, and this mutant also inhibits adipogenesis
  Evidence (PMID 20138985; Homo sapiens, muscle, skeletal muscle, myotube): Pras40 is an insulin-regulated inhibitor of the mtorc1 protein kinase. Insulin stimulates akt/pkb-mediated phosphorylation of pras40, which prevents its inhibition of mtorc1 in cells and in vitro. Phosphorylation of pras40 on thr246 by pkb/akt facilitates efficient phosphorylation of ser183 by mtorc1.
28. AKT (protein family) down-regulates GSK3B by phosphorylation.
  Evidence (PMID 28712664): AKT phosphorylates and inhibits GSK3 in addition to many other substrates including TSC2, FOXO proteins, TBC1D4.
29. AKT (protein family) down-regulates FOXO (protein family) by relocalization.
  Evidence (PMID 18423396; Mus musculus, MEF cell): Akt1/PKBalpha was found to be the major regulator of phosphorylation and nuclear export of FoxO1, whose presence in the nucleus strongly attenuates adipocyte differentiation
30. PDPK1 (3-phosphoinositide-dependent protein kinase 1) up-regulates the activity of AKT (protein family) by phosphorylation at Thr308 (KDGATMKtFCGTPEY).
  Evidence (PMID 15718470; Homo sapiens): Akt/PKB activation requires the phosphorylation of Thr308 in the activation loop by the phosphoinositide-dependent kinase 1 (PDK1) and Ser473 within the carboxyl-terminal hydrophobic motif by an unknown kinase.
  Evidence (PMID 15743829; Homo sapiens): 3-phosphoinositide-dependent kinase 1 (PDK1) phosphorylates the activation loop of a number of protein serine/threonine kinases of the AGC kinase superfamily, including protein kinase B (PKB; also called Akt),
  Evidence (PMID 10226025; Rattus norvegicus, brain): Protein kinase B (PKB) is activated by phosphorylation of Thr308 and of Ser473. Thr308 is phosphorylated by the 3-phosphoinositide-dependent protein kinase-1 (PDK1) but the identity of the kinase that phosphorylates Ser473 (provisionally termed PDK2) is unknown.
  Evidence (PMID 9512493; Homo sapiens, muscle, skeletal muscle, myotube): The activation of PKBbeta and PKBamma by PDK11 was accompanied by the phosphorylation of the residues equivalent to Thr308 in PKBalpha, namely Thr309 (PKBbeta) and Thr305 (PKBgamma)
  Evidence (PMID 12808134; Mus musculus): Akt1 and akt2 are phosphorylated and activated by the protein kinase pdk1 at thr-308 or thr-309, respectively, in the activation t-loop, and further activation occurs through phosphorylation at ser-473 or ser-474, respectively. In this paper, we demonstrate that this is indeed the case, and report the purification and initial characterization of a 3 phosphoinositide-dependent protein kinase, pdk1, which activates pkb by phosphorylating it at thr308. Akt is directly phosphorylated and activated by pdk1. Akt/pkb activation requires the phosphorylation of thr308 in the activation loop by the phosphoinositide-dependent kinase 1 (pdk1).
31. PDPK1 up-regulates AKT (protein family) by phosphorylation.
  Evidence (PMID 21798082; Homo sapiens): Positive feedback involves mtorc2, which phosphorylates akt at serine 473, a phosphorylation required for maximum activation of akt in addition to phosphorylation at threonine 308 by pdk1.
32. PDPK1 destabilizes PDPK1 by phosphorylation at Ser241 (SKQARANsFVGTAQY).
  Evidence (PMID 12177059; in vitro): PDK1 kinase activity is negatively regulated by binding to 14-3-3 through the PDK1 autophosphorylation site Ser-241. PDK1 binds to 14-3-3 in vivo and in vitro through the residues surrounding the autophosphorylation site Ser-241 and that the association is achieved only when Ser-241 has been phosphorylated
33. PDPK1 up-regulates the activity of PDPK1 by phosphorylation at Ser241 (SKQARANsFVGTAQY).
  Evidence (PMID 11481331; Homo sapiens): In terms of the modulation of PDK1 activity by reversible phosphorylation, five pS sites have been identified on PDK1 in vivo, but only one of these sites, Ser-241 in the activation loop of PDK1, is essential for activity. It seems likely that PDK1 autophosphorylates itself on this residue.
  Evidence (PMID 10455013; Homo sapiens): Pdk1 is itself phosphorylated in vivo and whether phosphorylation plays a role in regulating its activity/ phosphorylation of ser-241 is essential for the activity of 3-phosphoinositide-dependent protein kinase-1
34. PDPK1 acts, with unknown effect, on PDPK1 by phosphorylation at Ser410 (GLPQRSGsNIEQYIH), Ser25 (VVLCSCPsPSMVRTQ), Ser396 (SSSSSSHsLSASDTG), Ser393 (MQVSSSSsSHSLSAS).
  Evidence (PMID 10455013; Homo sapiens): 3-phosphoinositide-dependent protein kinase-1 (pdk1) expressed in unstimulated 293 cells was phosphorylated at ser-25, ser-241, ser-393, ser-396 and ser-410 and the level of phosphorylation of each site was unaffected by stimulation with insulin-like growth factor-1. Mutation of ser-241 to ala abolished pdk1 activity, whereas mutation of the other phosphorylation sites individually to ala did not affect pdk1 activity
35. PDPK1 up-regulates the activity of RPS6K (protein family) by phosphorylation at Ser221 (DHEKKAYsFCGTVEY).
  Evidence (PMID 10480933; Chlorocebus aethiops, COS-7 cell): 90-kDa ribosomal S6 kinase is phosphorylated and activated by 3-phosphoinositide-dependent protein kinase-1.
36. PDPK1 up-regulates MEK1/2 (protein family) by phosphorylation.
  Evidence (PMID 15175348; Homo sapiens): The identified pdk1 phosphorylation sites in mek1 and mek2 are ser222 and ser226, respectively, and are known to be essential for full activation.
37. PDPK1 up-regulates the activity of MEK1/2 (protein family) by phosphorylation.
  Evidence (PMID 15175348; Homo sapiens, HEK-293 cell): In vitro kinase assay revealed that the direct targets of pdk1 in the mapk pathway were the upstream mapk kinases mek1 and mek2. The identified pdk1 phosphorylation sites in mek1 and mek2 are ser222 and ser226, respectively, and are known to be essential for full activation
38. HRAS (GTPase HRas) up-regulates the activity of PI3K (complex) by binding.
  Evidence (PMID 8052307; Chlorocebus aethiops, COS cell): In vivo, dominant negative ras mutant n17 inhibits growth factor induced production of 3' phosphorylated phosphoinositides in pc12 cells, and transfection of ras, but not raf, into cos cells results in a large elevation in the level of these lipids. Grb2 binds and activates sos, which then activates ras, and this activates p110 independently of p85. it was also described that ras interacts with pi3k in a direct manner. lysine residue 227 is essential for the interaction of ras with pi3k
39. HRAS up-regulates BRAF by binding.
  Evidence (PMID 7706312; Mus musculus, NIH-3T3 cell): Association of B-Raf with immobilized Ras occurred independently of prior stimulation of cells with serum, suggesting that primarily the production of GTP-Ras by mitogen stimulation is critical for the formation of B-Raf_GTP-Ras complexes.
  Evidence (PMID 18098337; Homo sapiens): BRAF kinase is a downstream target of KRAS and activates the MAPK pathway.
40. HRAS up-regulates the activity of BRAF by binding.
  Evidence (PMID 21779497; Homo sapiens): The raf family of proteins (raf-1, a-raf, and b-raf) is serine/threonine kinases that bind to the effector region of ras-gtp, thus inducing translocation of the protein to the plasma membrane. Once there, raf proteins are activated and phosphorylated by different protein kinases.
41. BRAF (Serine/threonine-protein kinase B-raf) down-regulates the activity of BRAF by phosphorylation at Ser467 (GQRIGSGsFGTVYKG), Ser465 (TVGQRIGsGSFGTVY), Ser614 (SHQFEQLsGSILWMA).
  Evidence (PMID 31929109; Homo sapiens): We previously identified that BRAFWT can autophosphorylate its P-loop (Ser-465/Ser-467) to inactivate itself in the absence of native substrate MEK
  Evidence (PMID 27345148; Homo sapiens, HEK-293T cell): The phosphorylation of S614 is mitogen inducible and the result of autophosphorylation. These data suggest that phosphorylation at this site is inhibitory, and part of the physiological shut-down mechanism of BRAF signalling.
42. BRAF up-regulates the activity of MEK1/2 (protein family) by phosphorylation.
  Evidence (PMID 21900390; Homo sapiens): BRAFV600E has been shown to initiate thyroid follicular cell transformation. The BRAFV600E mutation disrupts the hydrophobic interaction, enabling the BRAF kinase to fold into a catalytically active formation, resulting in an almost 500-fold increase in kinase activity. Mutant BRAF can dimerize and activate MEK without Ras activation.
  Evidence (PMID 8413257; in vitro): Raf-1 phosphorylation of MEK activated it, as judged by its ability to stimulate the phosphorylation of myelin basic protein by glutathione S-transferase-ERK1.
  Evidence (PMID 8131746; Mus musculus): Activation of mek family kinases requires phosphorylation of two conserved ser/thr residueserine residues 218 and 222 of human mek1 are the primary sites for phosphorylation by c-raf.
43. BRAF up-regulates MEK1/2 (protein family) by phosphorylation.
  Evidence (PMID 8668348; Homo sapiens): We show that, consequently, b-raf interacts with mek-1 and mek-2 with a better affinity than does c-raf-1, thus strengthening the notion that b-raf is a stronger mek activator than c-raf-l.
44. BRAF up-regulates the activity of ERK1/2 (protein family) (indirect).
  Evidence (PMID 21900390; Homo sapiens): RAF, a cytoplasmic serine-threonine protein kinase, is a member of the RAS-RAF-MEK-ERK cell-signaling pathway [also known as the MAP kinase (MAPK) pathway], and it plays an essential role in mediating cellular differentiation, proliferation, senescence, and survival in response to extracellular cues. Raf phosphorylates and activates MAP-ERK kinase (MEK), which phosphorylates and activates extracellular signal-regulated kinase (ERK).
45. GSK3B (Glycogen synthase kinase-3 beta) up-regulates the activity of GSK3B by phosphorylation at Tyr216 (RGEPNVSyICSRYYR).
  Evidence (PMID 14570592; Homo sapiens, HEK-293 cell): However, in the present study, we clearly demonstrate that GSK3_ is capable of catalysing the autophosphorylation of Tyr216 in vitro.
  Evidence (PMID 20331603; Homo sapiens): Phosphorylation of the residue Tyrosine in 216 position results in the constitutive activity of GSK-3beta and believed to be important target for signal transduction.
46. GSK3B down-regulates the activity of GYS1 by phosphorylation at Ser645 (RPASVPPsPSLSRHS), Ser649 (VPPSPSLsRHSSPHQ), Ser641 (YRYPRPAsVPPSPSL), Ser653 (PSLSRHSsPHQSEDE).
  Evidence (PMID 11427888): Glycogen synthase has multiple serines (residues 640, 644, 648 and 652) separated by three residues, and those Ser residues are phosphorylated sequentially by GSK3 from the C-terminal end after Ser 656 has been phosphorylated by casein kinase II.
  Evidence (PMID 6772446; in vitro): Glycogen synthase kinase-3 phosphorylates three serine residues on glycogen synthase (sites 3a, 3b and 3c) which are all located in the same nine-amino-acid segment of the polypeptide chain. The sequence in this region is: Arg-Tyr-Pro-Arg-Pro-Ala-Ser(P)-Val-Pro-Pro-Ser(P)-Pro-Ser-Leu-Ser(P)-Arg-.
  Evidence (PMID 14593110; Homo sapiens, muscle, skeletal muscle): Glycogen synthase kinase-3 (gsk-3) phosphorylates four serine residues in the cooh terminus of glycogen synthase. Phosphorylation of one of these residues, ser640 (site 3a), causes strong inactivation of glycogen synthase
47. GSK3B down-regulates the activity of EIF4EBP1 by phosphorylation at Thr46 (GGTLFSTtPGGTRII), Thr37 (PPGDYSTtPGGTLFS).
  Evidence (PMID 23584478; Homo sapiens): Glycogen synthase kinase-3_ positively regulates protein synthesis and cell proliferation through the regulation of translation initiation factor 4E-binding protein 1We found that GSK-3_ phosphorylates and inactivates 4E-BP1, thereby increasing eIF4E-dependent protein synthesis.
  Evidence (PMID 18701453; Homo sapiens, kidney): We found that gsk-3Beta phosphorylates and inactivates 4e-bp1, thereby increasing eif4e-dependent protein synthesis. upon stimulation, 4e-bp1 is phosphorylated on several threonine and serine residues, including thr-37/46 (36). This results in dissolution of the complex, freeing eif4e to bind with mrna cap to promote translation initiation.
48. GSK3B up-regulates the activity of RPS6K (protein family) by phosphorylation.
  Evidence (PMID 33081032; Homo sapiens): GSK3β regulates S6K1 activity positively through modulating phosphorylation of S6K1 at p.Ser371.
49. mTORC2 (complex: MTOR, EEF1A1, PRR5, RICTOR, DEPTOR, MLST8) up-regulates the activity of AKT (protein family) by phosphorylation at Thr479 (FSYSASGtA), Ser477 (PQFSYSAsGTA), Ser473 (RPHFPQFsYSASGTA), Thr450 (TAQMITItPPDQDDS).
  Evidence (PMID 24670654; Homo sapiens, MCF-7 cell): Phosphorylation of S477 and T479 at the Akt extreme carboxy terminus by cyclin-dependent kinase 2 (Cdk2)/cyclin A or mTORC2, under distinct physiological conditions, promotes Akt activation through facilitating, or functionally compensating for, S473 phosphorylation
  Evidence (PMID 15718470; Homo sapiens, HT-29 cell, A-549 cell): The rictor-mtor complex directly phosphorylated akt/pkb on ser473 in vitro and facilitated thr308 phosphorylation by pdk1
  Evidence (PMID 18566586; Mus musculus, MEF cell): MTORC2 phosphorylates newly synthesized Akt at the TM (Thr450) site to facilitate carboxyl-terminal folding and to stabilize Akt
  Evidence (PMID 21157483; Homo sapiens): Mammalian TOR complex 1 (mTORC1) and mTORC2 exert their actions by regulating other important kinases, such as S6 kinase (S6K) and Akt.Recent findings have revealed novel important roles for mTORC2 in the phosphorylation of AGC kinase family members. mTORC2 phosphorylates and activates Akt, SGK, and PKC, which regulate cell survival, cell cycle progression and anabolism
  Evidence (PMID 21592956; Homo sapiens, blood platelet): Protein kinase B (PKB, Akt) is a Ser/Thr kinase involved in the regulation of cell survival, proliferation, and metabolism and is activated by dual phosphorylation on Thr(308) in the activation loop and Ser(473) in the hydrophobic motif. It plays a contributory role to platelet function, although little is known about its regulation. In this study, we investigated the role of the mammalian target of rapamycin complex (mTORC)-2 in Akt regulation using the recently identified small molecule ATP competitive mTOR inhibitors PP242 and Torin1.
50. mTORC2 (complex) up-regulates the activity of mTORC2 (complex) by phosphorylation.
  Evidence (PMID 20022946; Mus musculus, NIH-3T3 cell): These data suggest that mTORC1- and likely mTORC2-associated mTOR Ser-2481 autophosphorylation directly monitors intrinsic mTORC-specific catalytic activity
  Evidence (PMID 10702316; Homo sapiens, T-lymphocyte): We report here the identification of a FRAP autophosphorylation site. This site, Ser-2481, is located in a hydrophobic region near the conserved carboxyl-terminal FRAP tail. We demonstrate that the COOH-terminal tail is required for FRAP kinase activity and for signaling to the translational regulator p70(s6k) (ribosomal subunit S6 kinase).
51. mTORC1 (complex: MTOR, RPTOR, DEPTOR, AKT1S1, MLST8) up-regulates the activity of mTORC1 (complex) by phosphorylation.
  Evidence (PMID 18372248; Mus musculus, NIH-3T3 cell): We propose that after mtorc1 kinase activation by upstream regulators, pras40 is phosphorylated directly by mtor, thus contributing to the relief of pras40-mediated substrate competition. We also find that mutation of ser-221 to ala increases the inhibitory activity of pras40 toward mtorc1.
52. mTORC1 (complex) down-regulates the activity of EIF4EBP1 by phosphorylation at Thr36 (LPPGDYStTPGGTLF), Thr70 (RNSPVTKtPPRDLPT), Ser65 (FLMECRNsPVTKTPP), Thr37 (PPGDYSTtPGGTLFS), Thr46 (GGTLFSTtPGGTRII), Thr45 (PGGTLFStTPGGTRI).
  Evidence (PMID 9465032; Homo sapiens): Mtorc1 promotes protein synthesis by phosphorylating the eukaryotic initiation factor 4e (eif4e)- binding protein 1 (4e-bp1) and the p70 ribosomal s6 kinase 1 (s6k1). Raft1 phosphorylation of 4e-bp1 on thr-36 and thr-45 blocks its association with the cap-binding protein, eif-4e,in vitro. in response to insulin and nutrients, mtorc1, consisting of mtor, raptor (regulatory-associated protein of mtor), and mlst8, is activated and phosphorylates eukaryotic initiation factor 4e-binding protein (4ebp) and p70 s6 kinase to promote protein synthesis and cell size.
  Evidence (PMID 17510057; Cricetulus griseus): In response to insulin and nutrients, mTORC1, consisting of mTOR, raptor (regulatory-associated protein of mTOR), and mLST8, is activated and phosphorylates eukaryotic initiation factor 4E-binding protein (4EBP) and p70 S6 kinase to promote protein synthesis and cell size.
  Evidence (PMID 12747827; Homo sapiens): Phosphorylated on serine and threonine residues in response to insulin, egf and pdgf. Phosphorylation at thr-37, thr-46, ser-65 and thr-70, corresponding to the hyperphosphorylated form, is regulated by mtorc1 and abolishes binding to eif4e.
  Evidence (PMID 23486913; Homo sapiens): These results indicate that arg, leu, and gln act coordinately to stimulate proliferation of ptr cells through activation of the mtor-rps6k-rps6-eif4ebp1 signal transduction pathway. Specifically as part of mtorc1, mtor directly phosphorylates the ribosomal protein s6 kinases (s6k1 and s6k2) and the eukaryotic initiation factor 4e (eif4e)-binding proteins (4e-bp1 and 4e-bp2), both of which control specific steps in the initiation of cap-dependent translation
  Evidence (PMID 20670887; Mus musculus, MEF cell): Specifically as part of mTORC1, mTOR directly phosphorylates the ribosomal protein S6 kinases (S6K1 and S6K2) and the eukaryotic initiation factor 4E (eIF4E)-binding proteins (4E-BP1 and 4E-BP2)phosphorylation of the 4E-BPs leads to their inhibition and release from eIF4E at the 5_ cap of mRNAs
  Evidence (PMID 10942774; Homo sapiens, HEK-293 cell): Mammalian target of rapamycin-dependent phosphorylation of phas-i in four (s/t)p sites detected by phospho-specific antibodies.
  Evidence (PMID 12747827; Homo sapiens, HEK-293 cell): Our data demonstrate that the TOS motif functions as a docking site for the mTOR/raptor complex, which is required for multisite phosphorylation of 4E-BP1, eIF4E release from 4E-BP1, and cell growth.
53. mTORC1 (complex) up-regulates the activity of RPS6K (protein family) by phosphorylation at Thr390 (DSKFTRQtPVDSPDD).
  Evidence (PMID 11914378; Homo sapiens): Thr229 phosphorylation requires prior phosphorylation of the Ser/Thr-Pro sites in the autoinhibitory domain and Thr389 in the linker domain [..]. Moreover, in vitro mTOR directly phosphorylates Ser371, and this event modulates Thr389phosphorylation by mTOR, compatible with earlier in vivo findings.
54. EIF4EBP1 (Eukaryotic translation initiation factor 4E-binding protein 1) down-regulates the activity of EIF4E by binding.
  Evidence (PMID 23584478; Homo sapiens): The rate-limiting factor for translation is eukaryotic translation initiation factor 4E (eIF4E), which is negatively regulated by eIF4E-binding protein 1 (4E-BP1).
55. ERK1/2 (protein family: MAPK3, MAPK1) down-regulates EGFR by phosphorylation at Thr693 (RELVEPLtPSGEAPN).
  Evidence (PMID 10816576; Homo sapiens): It is likely that the map2 and ert kinases account for the phosphorylation of the egf receptor at thr669 (egf receptor (krel veplt669psgeapnqallr)) observed in cultured cells.Phosphorylation at ser-695 is partial and occurs only if thr-693 is phosphorylated. Phosphorylation at thr-678 and thr-693 by prkd1 inhibits egf-induced mapk8/jnk1 activation.
56. ERK1/2 (protein family) up-regulates the activity of GAB1 by phosphorylation at Thr312 (ISYDIPPtPGNTYQI), Ser597 (VPMNPNLsSEDPNLF), Ser454 (YVPMNPNsPPRQHSS), Thr476 (EANYVPMtPGTFDFS).
  Evidence (PMID 15379552; Homo sapiens): Erk phosphorylation enhances hgf-dependent gab1/pi3k but inhibits egf-dependent gab1/pi3k association and activation implicates that mapk activation provides another specific regulatory mechanism which can result in divergent effects for distinct rtks.we identified four serine and two threonine residues that are phosphorylated by erk in vitro. Five of these phosphorylation sites (t312, s454, t476, s581, s597)
57. ERK1/2 (protein family) down-regulates the activity of SOS1 by phosphorylation at Ser1197 (KAYSPRYsISDRTSI), Ser1132 (TLPHGPRsASVSSIS), Ser1167 (ESAPAESsPSKIMSK).
  Evidence (PMID 20724475; Homo sapiens, lung, breast): ERK activation was sufficient for the SOS1 phosphorylation and resulting inhibition of EGF-induced Ras activation. This result also showed that SOS1 could be phosphorylated by ERK in the absence of association with EGFR at the plasma membrane, which is a phosphotyrosine-dependent process.
  Evidence (PMID 8816480; Chlorocebus aethiops, COS cell): In this report, we describe the identification of five map kinase sites (s-1137, s-1167, s-1178, s-1193, and s-1197) on hsos1Replacing the MAP kinase phosphorylation sites with alanine residues results in an increase in the binding affinity of Grb2 to hSos1
58. ERK1/2 (protein family) down-regulates SOS1 by phosphorylation at Ser1193 (QPTSKAYsPRYSISD), Ser1178 (IMSKHLDsPPAIPPR).
  Evidence (PMID 20724475; Homo sapiens): ERK activation was sufficient for the SOS1 phosphorylation and resulting inhibition of EGF-induced Ras activation. This result also showed that SOS1 could be phosphorylated by ERK in the absence of association with EGFR at the plasma membrane, which is a phosphotyrosine-dependent process.
59. ERK1/2 (protein family) down-regulates BRAF by phosphorylation at Thr401 (STTGLSAtPPASLPG).
  Evidence (PMID 21135229; Homo sapiens): We show that b-raf is a calcineurin substrate;among calcineurin target residues on b-raf is t401, a site of negative feedback phosphorylation by erk1/2. Blocking calcineurin activity in _ cells prevents dephosphorylation of b-raf t401 and decreases b-raf and erk1/2 activities.
60. ERK1/2 (protein family) down-regulates the activity of GSK3B by phosphorylation at Ser9 (SGRPRTTsFAESCKP).
  Evidence (PMID 28646232; Mus musculus, MEF cell): We demonstrate that insulin-mediated activation of ERK1/2 results in phosphorylation of GSK3β at S9 independently of Akt/mTORC1 activity in Tsc2 null mouse embryonic fibroblasts. In addition, we show that inhibition of ERK1/2 rescues GSK3β activity and restores protein synthesis in Tsc2 −/− MEFs to normal levels
61. ERK1/2 (protein family) acts, with unknown effect, on mTORC1 (complex) by phosphorylation.
  Evidence (PMID 21071439; Homo sapiens; inferred from 70% family members): We found three proline-directed residues within raptor, ser(8), ser(696), and ser(863), which are directly phosphorylated by erk1/2. Expression of phosphorylation-deficient alleles of raptor revealed that phosphorylation of these sites by erk1/2 normally promotes mtorc1 activity and signaling to downstream substrates, such as 4e-bp1.
62. ERK1/2 (protein family) destabilizes FOXO (protein family) by phosphorylation.
  Evidence (PMID 19282669; Homo sapiens; inferred from 70% family members): Phosphorylation of foxo3a by erk1/2 at residues ser 294, ser 344 and ser 425 increases foxo3amdm2 interaction and enhances foxo3a degradation via an mdm2-dependent ubiquitin-proteasome pathway
63. ERK1/2 (protein family) down-regulates the activity of BRAF by phosphorylation at Ser151 (VARSNPKsPQKPIVR).
  Evidence (PMID 21478863; Homo sapiens, melanoma cell): We show that overactivation of the MAPK pathway, induced by the oncogenic Ras in melanoma, induces constitutive phosphorylation of BRAF on Ser151 by ERK, which inhibits NRAS-BRAF interaction
64. ERK1/2 (protein family) up-regulates the activity of RPS6K (protein family) by phosphorylation at Ser363 (TSRTPKDsPGIPPSA), Ser732 (RRVRKLPsTTL), Ser221 (DHEKKAYsFCGTVEY), Thr573 (AENGLLMtPCYTANF), Ser380 (HQLFRGFsFVATGLM), Thr359 (DTEFTSRtPKDSPGI).
  Evidence (PMID 9430688; Chlorocebus aethiops, COS cell): Several lines of evidence indicate that the mapkap-k1 isoforms are also activated by mapks in vivo via the ras-dependent protein kinase cascade that is triggered by growth factors or tumor-promoting phorbol esters, such as phorbol 12-myristate 13-acetate (pma). here we identify six sites in mapkap-k1a that become phosphorylated in transfected cos-1 cells. The inactive form of mapkap-k1a in unstimulated cells is partially phosphorylated at ser222 and ser733. Stimulation with phorbol 12-myristate 13-acetate induces the phosphorylation of thr360, ser364, thr574, and ser381 and increases the phosphorylation of ser222 and ser733.
65. ERK1/2 (protein family) down-regulates the activity of MEK1/2 (protein family) by phosphorylation.
  Evidence (PMID 10567369; Homo sapiens, HEK-293 cell): An ERK2-binding site at the N terminus of MEK1 was reported to mediate their stable association. We examined the importance of this binding site in the feedback phosphorylation of mek1 on thr(292) and thr(386) by erk2
  Evidence (PMID 14993270; Chlorocebus aethiops, COS cell): We propose that activation of erk during adhesion creates a feedback system in which erk phosphorylates mek1 on t292, and this in turn blocks additional s298 phosphorylation in response to integrin signaling.
66. ERK1/2 (protein family) up-regulates the activity of MKNK1 by phosphorylation at Thr250 (NSCTPITtPELTTPC), Thr255 (ITTPELTtPCGSAEY).
  Evidence (PMID 9155018; in vitro): These results indicate that MNK1 is a novel class of protein kinase that is activated through both the ERK and p38 MAP kinase signaling pathways
  Evidence (PMID 17130135; Homo sapiens, MCF-7 cell): We generated a phosphospecific antibody to Thr(P)-214 in the T-loop of MNKs and found that phosphorylations of both Thr-209 and Thr-214 in human MNK1 are required for activation
67. MEK1/2 (protein family: MAP2K2, MAP2K1) up-regulates the activity of GSK3B by phosphorylation at Tyr216 (RGEPNVSyICSRYYR).
  Evidence (PMID 15020233; Homo sapiens, skin): In vitro kinase assay was carried out using a recombinant human active mek1 and we found that gsk-3beta was phosphorylated on tyr(216) by this kinase in a dose- and time-dependent manner. Further, the pretreatment of fibroblasts with u0126 inhibited serum-induced nuclear translocation of gsk-3beta. These results suggested that mek1/2 induces tyrosine phosphorylation of gsk-3beta and this cellular event might induce nuclear translocation of gsk-3beta.
68. MEK1/2 (protein family) up-regulates the activity of ERK1/2 (protein family) by phosphorylation.
  Evidence (PMID 11730323; Mus musculus): Raf proteins have been shown to phosphorylate and activate MAPKKs (MAP kinase kinases) called MEKs (MAPK or ERK kinases) which in turn phosphorylate and activate MAPKs (MAP kinases) called ERKs
69. MEK1/2 (protein family) down-regulates MEK1/2 (protein family) (indirect).
  Evidence (PMID 18481201; Homo sapiens): Pd98059, a specific inhibitor of mek in addition, immunoblot and immunostaining analysis revealed that phosphorylation of erk was increased by treatment with sb203580;whereas pd98059 increased the phosphorylation of p38, which implies a seesaw-like balance between erk and p38 phosphorylation.
70. MEK1/2 (protein family) up-regulates ERK1/2 (protein family) by phosphorylation.
  Evidence (PMID 11971971; Homo sapiens): Mapk1 is phosphorylated by map2k1/mek1 and map2k2/mek2 on thr-185 and tyr-187 in response to external stimuli like insulin or ngf. Both phosphorylations are required for activity.
71. RPS6K (protein family: RPS6KA5, RPS6KA4, RPS6KA3, RPS6KA2, RPS6KA1) up-regulates the activity of mTORC1 (complex) by phosphorylation.
  Evidence (PMID 15342917; Homo sapiens, HEK-293 cell): The mitogen-activated protein kinase (mapk)-activated kinase, p90 ribosomal s6 kinase (rsk) 1, was found to interact with and phosphorylate tuberin at a regulatory site, ser-1798, located at the evolutionarily conserved c terminus of tuberin. Rsk1 phosphorylation of ser-1798 inhibits the tumor suppressor function of the tuberin/hamartin complex, resulting in increased mtor signaling to s6k1
72. RPS6K (protein family) up-regulates mTORC1 (complex) by phosphorylation.
  Evidence (PMID 18722121; Homo sapiens): Ser719, ser721, and ser722 are the predominant rsk-dependent phosphorylation sites in raptor raptor phosphorylation regulates mtorc1 activity
73. RPS6K (protein family) down-regulates GSK3B by phosphorylation at Ser9 (SGRPRTTsFAESCKP).
  Evidence (PMID 11584304; Homo sapiens): S6k then phosphorylates the same serine residue on gsk3 that is targeted by pkb/akt (fig. 1), thereby inhibiting its activity.
74. RPS6K (protein family) up-regulates the activity of RPS6K (protein family) by phosphorylation at Ser221 (DHEKKAYsFCGTVEY).
  Evidence (PMID 20048145; Homo sapiens, HEK-293 cell): Herein, we demonstrate that the n-terminal kinase domain (ntk) of rsk1 is necessary for interactions with pkarialpha. Substitution of the activation loop phosphorylation site (ser-221) in the ntk with the negatively charged asp residue abrogated the association between rsk1 and pkarialpha.
75. MKNK1 (MAP kinase-interacting serine/threonine-protein kinase 1) up-regulates EIF4E by phosphorylation at Ser209 (DTATKSGsTTKNRFV).
  Evidence (PMID 17724079; Homo sapiens): Inhibition of mammalian target of rapamycin induces phosphatidylinositol 3-kinase-dependent and mnk-mediated eukaryotic translation initiation factor 4e phosphorylation.Therefore, eif4e is considered a survival protein involved in cell cycle progression, cell transformation, and apoptotic resistance. Phosphorylation of eif4e (usually at ser209) increases its binding affinity for the cap of mrna and may also favor its entry into initiation complexes.
  Evidence (PMID 20626350; Homo sapiens): Mnk1 and mnk2 regulate protein synthesis by phosphorylating the initiation factor eif4e.
  Evidence (PMID 9878069; Homo sapiens): Mnk1 and mnk2 regulate protein synthesis by phosphorylating the initiation factor eif4e.

Genes: AKT1, AKT1S1, AKT2, AKT3, BRAF, DEPTOR, EEF1A1, EGF, EGFR, EIF4E, EIF4EBP1, FOXO1, FOXO3, FOXO4, FOXO6, GAB1, GRB2, GSK3B, GYS1, HRAS, MAP2K1, MAP2K2, MAPK1, MAPK3, MKNK1, MLST8, MTOR, PDPK1, PIK3CA, PIK3R1, PRR5, RICTOR, RPS6KA1, RPS6KA2, RPS6KA3, RPS6KA4, RPS6KA5, RPTOR, SOS1